Regulon: TM0766 regulon
Organism: Thermotoga maritima MSB8
Source: RegPrecise 3
Regulator type: Transcription factor
Regulation mode: repressor
Size: 4 genes in 1 operons
Method: comparative genomics reconstruction; positions are relative to the first gene's start codon
Biological process: Hypothetical ABC transporter
Regulator family: GntR/Others
Regulator locus tag: 1654
Regulog: TM0766 - Thermotogales

Regulated operons:
- TM0766-TM0765-TM0764-TM0763. Site: GTGTAATAGTATAATATTACAG at -36 (score 7.4). Genes: TM0766: hypothetical regulator TM0766, GntR family; TM0765: hypothetical ABC transporter, ATP-binding protein; TM0764: Hypothetical ABC transporter, permease protein; TM0763: protein of unknown function DUF74.
